Pathway: ubiquinone biosynthesis
Organism: Salmonella paratyphi A (strain AKU_12601)

Class: Cofactor biosynthesis

Member: 4-hydroxybenzoate octaprenyltransferase, gene ubiA (SSPA3760), UniProt B5BJV7, EC 2.5.1.39
  all-trans-octaprenyl diphosphate + 4-hydroxybenzoate = 4-hydroxy-3-(all-trans-octaprenyl)benzoate + diphosphate [RHEA:27782]
  Cofactors: Mg(2+)
  Location: Cell inner membrane; Multi-pass membrane protein
  Evidence for the pathway: by sequence model
Member: Chorismate pyruvate-lyase, gene ubiC (SSPA3759), UniProt B5BJV6, EC 4.1.3.40
  chorismate = 4-hydroxybenzoate + pyruvate [RHEA:16505]
  Location: Cytoplasm
  Evidence for the pathway: by sequence model
Member: Ubiquinone/menaquinone biosynthesis C-methyltransferase UbiE, gene ubiE (SSPA3549), UniProt B5BIX9, EC 2.1.1.163, 2.1.1.201
  a 2-demethylmenaquinol + S-adenosyl-L-methionine = a menaquinol + S-adenosyl-L-homocysteine + H(+) [RHEA:42640]
  a 2-methoxy-6-(all-trans-polyprenyl)benzene-1,4-diol + S-adenosyl-L-methionine = a 5-methoxy-2-methyl-3-(all-trans-polyprenyl)benzene-1,4-diol + S-adenosyl-L-homocysteine + H(+) [RHEA:28286]
  Function: Methyltransferase required for the conversion of demethylmenaquinol (DMKH2) to menaquinol (MKH2) and the conversion of 2-polyprenyl-6-methoxy-1,4-benzoquinol (DDMQH2) to 2-polyprenyl-3-methyl-6-methoxy-1,4-benzoquinol (DMQH2).
  Evidence for the pathway: by sequence model
Member: Ubiquinone biosynthesis O-methyltransferase, gene ubiG (SSPA0553), UniProt B5BCS0, EC 2.1.1.222, 2.1.1.64
  a 3-demethylubiquinol + S-adenosyl-L-methionine = a ubiquinol + S-adenosyl-L-homocysteine + H(+) [RHEA:44380]
  a 3-(all-trans-polyprenyl)benzene-1,2-diol + S-adenosyl-L-methionine = a 2-methoxy-6-(all-trans-polyprenyl)phenol + S-adenosyl-L-homocysteine + H(+) [RHEA:31411]
  Function: O-methyltransferase that catalyzes the 2 O-methylation steps in the ubiquinone biosynthetic pathway.
  Evidence for the pathway: by sequence model
Regulator: Probable protein kinase UbiB, gene ubiB (SSPA3551), UniProt B5BIY1, EC 2.7.-.-
  Location: Cell inner membrane; Multi-pass membrane protein
  Function: Is probably a protein kinase regulator of UbiI activity which is involved in aerobic coenzyme Q (ubiquinone) biosynthesis.
